Automatic matches of the figure's words to Homo sapiens gene names (unchecked): BAS, CYP27A1, CYP7B1, BAAT, FGFR4, CA4
Automatic matches of the figure's words to Mus musculus gene names (unchecked): Bas, Cyp27a1, Cyp7b1, Baat, Fgfr4, Fgf15, Bmca

Caption: Illustration of the contribution of liver and gut microbiome to the BA metabolism dysregulation associates with cancer cachexia. Liver health, BA profile, and gut microbiota composition are closely connected. On the one hand, in liver, BA synthesis decreases while the conjugation of BAs is enhanced in the development of cancer cachexia. On the other hand, in intestine, there is microbiota dysbiosis which resulted in decrease in the microbial metabolism of BAs. Change in intestine BA profile induced activation of intestine‐specific FXR signalling pathway thus produces FGF15 to inhibit expression of BA synthesis enzymes and modification enzymes in liver. Expression of BA transporters in intestine and liver was also changed by FXR signalling pathway or other BA metabolism‐related signalling pathways. Importantly, there are feedback mechanisms in BA metabolism regulation and possible compensatory mechanisms in the development of cancer cachexia; thus; the BA metabolism might be dynamically changed in the different stages of cancer cachexia. BA, bile acid.
Paper: Bile acid metabolism dysregulation associates with cancer cachexia: roles of liver and gut microbiome. Lixing Feng, et al. J Cachexia Sarcopenia Muscle. 2021 Dec;12(6):1553-1569. PMC8718071, F8
Pathway figure: Bile acid metabolism dysregulation associates with cancer cachexia: roles of liver and gut microbiome
